Curated chemical-gene interactions, Comparative Toxicogenomics Database
Organism: Drosophila melanogaster

The compound results in decreased expression of mRNA:
- ChAT (PMID 1317495)

Compound: Carbachol (MeSH D002217)
